EC 3.4.22.26: cancer procoagulant (BRENDA)
Reaction: specific cleavage of Arg-/-Ile bond in Factor X to form Factor Xa
Class: Hydrolases > Acting on peptide bonds (peptidases) > Cysteine endopeptidases
Synonyms: cancer procoagulant, CP

Falanga, A.; Gordon, S.G. Isolation and characterization of cancer procoagulant: a cysteine proteinase from malignant tissue (1985), Biochemistry, 24, 5558-5567.
Organisms: Oryctolagus cuniculus
Natural substrates and products: factor X + H2O -> ? (factor X-activating cysteine proteinase)
Substrates and products: Factor X + H2O -> Factor Xa + ?
Inhibitors (-): HgCl2 (0.1 mM); iodoacetamide (1 mM)
Source tissue: amelanotic melanoma cell; carcinoma cell (V2 carcinoma (rabbit)); Lewis lung carcinoma cell
Post-translational modification: no glycoprotein (no glycoprotein); no glycoprotein (no glucosamine or galactosamine and less than 1 mol hexose or sialic acid/mol protein)
Subunits: monomer (1 * 68000, rabbit, SDS-PAGE, reducing or non-reducing conditions)
Molecular weight: amino acid composition compared with that of other factor X-activators and cathepsin B; 68000 Da (1 * 68000, rabbit, SDS-PAGE, reducing or non-reducing conditions)
pH optimum: pI: 4.8
Temperature optimum: 37 °C (assay at)
Purification: two different procedures

Falanga, A.; Bolognese Dalessandro, A.P.; Casali, B.; Roncaglioni, M.C.; Donati, M.B. Several murine metastasizing tumors possess a cysteine proteinase with cancer procoagulant characteristics (1987), Int. J. Cancer, 39, 774-777.
Organisms: Mus musculus, Oryctolagus cuniculus
Natural substrates and products: factor X + H2O -> ? (that triggers blood coagulation by directly activating factor X in the absence of factor VII) [Mus musculus, Oryctolagus cuniculus]; factor X + H2O -> ? (factor X-activating cysteine proteinase) [Mus musculus, Oryctolagus cuniculus]
Substrates and products: Factor X + H2O -> Factor Xa + ? [Mus musculus, Oryctolagus cuniculus]
Source tissue: amelanotic melanoma cell [Mus musculus, Oryctolagus cuniculus]; B-16 cell [Mus musculus]; carcinoma cell (V2 carcinoma (rabbit)) [Oryctolagus cuniculus]; carcinoma cell (JW carcinoma (mouse)) [Mus musculus]; Lewis lung carcinoma cell [Mus musculus, Oryctolagus cuniculus]

Falanga, A.; Shaw, E.; Donati, M.B.; Consonni, R.; Barbui, T.; Gordon, S.G. Inhibition of cancer procoagulant by peptidyl diazomethyl ketones and peptidyl sulfonium salts (1989), Thromb. Res., 54, 389-398.
Organisms: Oryctolagus cuniculus
Inhibitors (-): Peptidyl diazomethyl ketones; Peptidyl sulfonium salts
Source tissue: amelanotic melanoma cell; carcinoma cell (V2 carcinoma (rabbit)); Lewis lung carcinoma cell

Moore, W.R. The purification and properties of cancer procoagulant from murine tumors (1992), Biochem. Biophys. Res. Commun., 184, 819-824.
Organisms: Mus musculus
Natural substrates and products: factor X + H2O -> ? (thiol protease with thrombin-like specificity)
Substrates and products: (D)-Leu-(L)-Ser-(L)-Thr-(L)-Arg p-nitroanilide + H2O -> ?; Factor X + H2O -> Factor Xa + ?; thrombin TH + H2O -> ?
Metals and ions: Ca2+
Inhibitors (-): (D)-Phe-Pro-(D,L)-(4'-guanidino)-Phe-trifluoromethyl ketone; (D)-Phe-Pro-(D,L)-Lys-trifluoromethyl ketone (weak); (D)-Phe-Pro-Arg-chloromethyl ketone; 2-Vinylpyridine; benzoxycarbonyl-Lys-CHN2; HgCl2 (Hg2+); iodoacetamide; leupeptin; no inhibition by cystamine, benzoxycarbonyl-Val-Phe; N-benzyloxycarbonyl-Phe-Ala-CHN2; phenylmethylsulfonyl fluoride; trans-epoxysuccinyl-L-leucyl-amido(4-guanidino)butane (i.e. E-64, thiol protease inhibitor, factor X protects)
Localisation: cell surface (loosely anchored on outside of cells)
Source tissue: amelanotic melanoma cell (amelanotic tumor (F10 and B16, mouse)); B-16 cell; carcinoma cell; Lewis lung carcinoma cell; unique in tumor
Subunits: monomer (mouse, Lewis lung tumor, SDS-PAGE)
Molecular weight: 10000 Da (mouse, Lewis lung tumor, gel filtration, procoagulant interacts with Sephacryl-200)
Temperature optimum: 37 °C (assay at)
Storage: 4°C, inactivation within 1 week
Purification: from Lewis lung tumor cells

Gordon, S.G. Cancer procoagulant (1994), Methods Enzymol., 244, 568-583.
Organisms: Homo sapiens, Rattus norvegicus
Substrates and products: Factor X + H2O -> Factor Xa + ? (primary cleavage site: Tyr21-Asp22, secondary sites: Asp14-Ser15 and Thr18-Glu19) [Homo sapiens, Rattus norvegicus]
Metals and ions: Ca2+ (requirement, 7 mM) [Homo sapiens, Rattus norvegicus]; Mg2+ (10 mM) [Homo sapiens, Rattus norvegicus]; Mg2+ (requirement, can replace Ca2+) [Homo sapiens, Rattus norvegicus]; Mn2+ (requirement, can replace Ca2+) [Homo sapiens, Rattus norvegicus]; Mn2+ (but different binding site than Ca2+ (or Mg2+), 0.02 mM) [Homo sapiens, Rattus norvegicus]; binding cancer procoagulant to a surface changes its divalent ion requirements [Homo sapiens, Rattus norvegicus]
Activators (+): no activation with 0.005 mM cysteine and 4 mM KCN [Homo sapiens, Rattus norvegicus]
Inhibitors (-): alpha1-Aantichymotrypsin (weak) [Homo sapiens, Rattus norvegicus]; alpha2-Macroglobulin (weak) [Homo sapiens, Rattus norvegicus]; antipain (enhanced in reduced environment) [Homo sapiens, Rattus norvegicus]; diisopropylfluorophosphate (strong) [Homo sapiens, Rattus norvegicus]; HgCl2 (strong, less effective in reduced environment) [Homo sapiens, Rattus norvegicus]; iodoacetamide (strong, still enhanced in reduced environment) [Homo sapiens, Rattus norvegicus]; leupeptin (enhanced in reduced environment) [Homo sapiens, Rattus norvegicus]; cystatin, alpha1-antiprotease, antithrombin III [Homo sapiens, Rattus norvegicus]; Peptidyl chloromethanes [Homo sapiens, Rattus norvegicus]; Peptidyl diazomethanes [Homo sapiens, Rattus norvegicus]; Peptidyl dimethylsulfonium salts [Homo sapiens, Rattus norvegicus]; phenylmethylsulfonyl fluoride [Homo sapiens, Rattus norvegicus]; trans-epoxysuccinyl-L-leucyl-amido(4-guanidino)butane (enhanced in reduced environment) [Homo sapiens, Rattus norvegicus]
Source tissue: amelanotic melanoma cell [Rattus norvegicus]; carcinoma cell [Rattus norvegicus]; Lewis lung carcinoma cell [Rattus norvegicus]; unique in tumor [Homo sapiens, Rattus norvegicus]; unique in fetal tissues, not in normally differentiated tissues [Homo sapiens, Rattus norvegicus]; placenta (amnion-chorion tissue) [Homo sapiens]; Walker carcinoma 256 cell [Rattus norvegicus]
Post-translational modification: no glycoprotein (no glycoprotein) [Homo sapiens, Rattus norvegicus]
Molecular weight: amino acid composition of rabbit V2 and human amnion-chorion enzymes [Homo sapiens]
Temperature optimum: 37 °C (assay at) [Homo sapiens, Rattus norvegicus]
Stability: Polyethylene glycol preparation yields stable enzyme [Homo sapiens, Rattus norvegicus]; Prefers lipid environment, phospholipids stabilize [Homo sapiens, Rattus norvegicus]; Unstable hydrophobic enzyme which associates with other proteins or itself in tissue extracts and serum [Homo sapiens, Rattus norvegicus]
Oxidation stability: sensitive to oxidation of active site, 1 mM 2-mercaptoethanol and 5 mM KCN or 0.005 mM cysteine and 4 mM KCN stabilize [Homo sapiens, Rattus norvegicus]

Mielicki, W.P.; Kozwich, D.L.; Kramer, L.C.; Gordon, S.G. Effect of divalent ions on the activity of cancer procoagulant (1994), Arch. Biochem. Biophys., 314, 165-170.
Organisms: Homo sapiens
Substrates and products: Factor X + H2O -> Factor Xa + ?
Metals and ions: Ca2+ (below 1 mM Mn2+, additive effect in the presence of Mn2+); Ca2+ (immunoimmobilized enzyme does not require Ca2+); Mg2+ (5 mM); Mg2+ (requirement, can replace Ca2+); Mg2+ (no additive effect of Ca2+ and Mg2+, immunoimmobilized enzyme does not require Mg2+); Mn2+ (requirement, can replace Ca2+); Mn2+ (immunoimmobilized enzyme does not require Mn2+); Mn2+ (below 1 mM, additive effect in the presence of Ca2+); Mn2+ (inhibits above 1 mM); binding cancer procoagulant to a surface changes its divalent ion requirements; no activation by Fe2+ or Zn2+ in the absence of Ca2+
Inhibitors (-): Fe2+ (in the presence of Ca2+, complete inactivation at 1 mM Fe2+ and above); Mn2+ (above 1 mM, activates below 1 mM); Zn2+ (in the presence of Ca2+, complete inactivation at 1 mM Zn2+ and above)
Specific activity: specific activity in various rat tissues
Localisation: soluble
Source tissue: placenta (amnion-chorion tissue)

Mielicki, W.P. Biochemistry of cancer procoagulant (2001), Haemostasis, 31 Suppl 1, 8-10.
Organisms: Homo sapiens, Oryctolagus cuniculus
Natural substrates and products: factor X + H2O -> factor Xa (cleavage of Arg-Ile bond in factor X heavy chain, activation of the coaglutation factor X and thereby activation of the plasma blood clotting cascade) [Homo sapiens, Oryctolagus cuniculus]; enzyme seems to be regulated allosterically [Homo sapiens]; PAR-1 receptor + H2O -> ? [Homo sapiens]
Substrates and products: D-Ala-Pro-Arg-4-nitroanilide + H2O -> D-Ala-Pro-Arg + 4-nitroaniline [Homo sapiens]; D-Ile-Pro-Arg-4-nitroanilide + H2O -> D-Ile-Pro-Arg + 4-nitroaniline [Homo sapiens]; factor X + H2O -> factor Xa (cleavage of Arg-Ile bond) [Oryctolagus cuniculus]; factor X + H2O -> factor Xa (cleavage of Arg-Ile bond in factor X heavy chain) [Homo sapiens]; Glu-Glu-Pro-Arg-4-nitroanilide + H2O -> Glu-Glu-Pro-Arg + 4-nitroaniline [Homo sapiens]; substrate recognition depends on the secondary and tertiary configuration of the protein substrate rather than on the primary sequence alone, no activity with substrates containing the sequence Xaa-Lys-ProP2-TyrP1- [Homo sapiens]; N-p-tosyl-Gly-Pro-Arg-4-nitroanilide + H2O -> N-p-tosyl-Gly-Pro-Arg + 4-nitroaniline [Homo sapiens]; N-p-tosyl-Gly-Pro-Lys-4-nitroanilide + H2O -> N-p-tosyl-Gly-Pro-Lys + 4-nitroaniline [Homo sapiens]; PAR-1 receptor + H2O -> ? (enzyme competes with thrombin for the same protease-activated receptor, i.e. PAR-1, on the blood platelet surface) [Homo sapiens]
Metals and ions: divalent metal ions are responsible for correct conformation of the enzyme, enzyme contains 2 metal binding sites: 1 for Ca2+ and Mg2+ binding, and 1 for Mn2+ and Cd2+ binding [Homo sapiens, Oryctolagus cuniculus]
Activators (+): Ca2+ [Oryctolagus cuniculus]; Ca2+ (required, 7 mM) [Homo sapiens]; Cd2+ [Oryctolagus cuniculus]; Cd2+ (required, 1 mM) [Homo sapiens]; Mg2+ [Oryctolagus cuniculus]; Mg2+ (required, 7 mM) [Homo sapiens]; Mn2+ [Oryctolagus cuniculus]; Mn2+ (required, 0.1 mM) [Homo sapiens]
Inhibitors (-): antipain [Homo sapiens, Oryctolagus cuniculus]; Cu2+ (inactivation) [Homo sapiens, Oryctolagus cuniculus]; Fe2+ (inactivation) [Homo sapiens, Oryctolagus cuniculus]; iodoacetamide [Homo sapiens, Oryctolagus cuniculus]; leupeptin [Homo sapiens, Oryctolagus cuniculus]; Mercuric chloride [Homo sapiens, Oryctolagus cuniculus]; no inhibition by alpha2-macroglobulin, alpha1-antiprotease, antithrombin III/heparin, cystatin, cysteamine, alpha1-anichymotrypsin, the effectiveness of most of the inhibitors increase in presence of reducing agents [Homo sapiens]; p-chloromercuric benzoate [Homo sapiens]; Peptidyl diazomethyl ketones [Homo sapiens, Oryctolagus cuniculus]; PMSF [Homo sapiens, Oryctolagus cuniculus]; Sn2+ (inactivation) [Homo sapiens, Oryctolagus cuniculus]; trans-epoxysuccinyl-L-leucylamido-(4-guanidino)butane (i.e. E-64, reversible, competitive) [Homo sapiens]; trans-epoxysuccinyl-L-leucylamido-(4-guanidino)butane (ie.e. E-64, reversible, competitive) [Oryctolagus cuniculus]; Zn2+ (inactivation) [Homo sapiens, Oryctolagus cuniculus]
Ki: 0.128 mM for trans-epoxysuccinyl-L-leucylamido-(4-guanidino)butane [Homo sapiens]
Localisation: membrane [Homo sapiens]
Source tissue: amnion [Homo sapiens]; carcinoma cell (V2 carcinoma cell) [Oryctolagus cuniculus]; chorion [Homo sapiens]; leukemia cell [Homo sapiens]; produced by malignant and fetal cells [Homo sapiens, Oryctolagus cuniculus]
Post-translational modification: no glycoprotein [Homo sapiens, Oryctolagus cuniculus]
Subunits: monomer (1 * 68000) [Oryctolagus cuniculus]
Molecular weight: 68000 Da [Oryctolagus cuniculus]
pI: 4.8 [Oryctolagus cuniculus]
Names used: cancer procoagulant [Homo sapiens, Oryctolagus cuniculus]; CP [Homo sapiens, Oryctolagus cuniculus]

Mielicki, W.P.; Mielicka, E.; Gordon, S.G. Cancer procoagulant activity studies using synthetic peptidyl substrates (1997), Thromb. Res., 87, 251-256.
Organisms: Homo sapiens
Natural substrates and products: factor X + H2O -> factor Xa (cleavage of Arg-Ile bond, activation of the coaglutation factor X)
Substrates and products: benzyloxycarbonyl-Arg-Arg-4-nitroanilide + H2O -> benzyloxycarbonyl-Arg-Arg + 4-nitroaniline; benzyloxycarbonyl-Leu-Pro-Arg-4-nitroanilide + H2O -> benzyloxycarbonyl-Leu-Pro-Arg + 4-nitroaniline; benzyloxycarbonyl-Val-Pro-Arg-4-nitroanilide + H2O -> benzyloxycarbonyl-Val-Pro-Arg + 4-nitroaniline; D-Ala-Pro-Arg-4-nitroanilide + H2O -> D-Ala-Pro-Arg + 4-nitroaniline; D-Ile-Pro-Arg-4-nitroanilide + H2O -> D-Ile-Pro-Arg + 4-nitroaniline; D-Phe-Pip-Arg-4-nitroanilide + H2O -> D-Phe-Pip-Arg + 4-nitroaniline; factor X + H2O -> factor Xa (cleavage of Arg-Ile bond); Fibrinogen + H2O -> ?; Glu-Glu-Phe-Lys-4-nitroanilide + H2O -> Glu-Glu-Phe-Lys + 4-nitroaniline; Glu-Glu-Pro-Arg-4-nitroanilide + H2O -> Glu-Glu-Pro-Arg + 4-nitroaniline; Leu-Pro-Arg-4-nitroanilide + H2O -> Leu-Pro-Arg + 4-nitroaniline; methylsulfonyl-D-cyclohexylalanyl-butyl-Arg-4-nitroanilide + H2O -> methylsulfonyl-D-cyclohexylalanyl-butyl-Arg + 4-nitroaniline; substrate specificity, overview; N-p-tosyl-Gly-Pro-Arg-4-nitroanilide + H2O -> N-p-tosyl-Gly-Pro-Arg + 4-nitroaniline; N-p-tosyl-Gly-Pro-Lys-4-nitroanilide + H2O -> N-p-tosyl-Gly-Pro-Lys + 4-nitroaniline; sarcosyl-Pro-Arg-4-nitroanilide + H2O -> sarcosyl-Pro-Arg + 4-nitroaniline; Val-Pro-Arg-4-nitroanilide + H2O -> Val-Pro-Arg + 4-nitroaniline
Inhibitors (-): iodoacetamide; trans-epoxysuccinyl-L-leucylamido-(4-guanidino)butane (ie.e. E-64)
KM: 0.027 mM for D-Ile-Pro-Arg-4-nitroanilide (pH 7.2); 0.061 mM for N-p-tosyl-Gly-Pro-Arg-4-nitroanilide (pH 7.2); 0.109 mM for D-Ala-Pro-Arg-4-nitroanilide (pH 7.2); 0.153 mM for N-p-tosyl-Gly-Pro-Lys-4-nitroanilide (pH 7.2); 0.306 mM for Glu-Glu-Pro-Arg-4-nitroanilide (pH 7.2)
kcat: 0.0073 s-1 for N-p-tosyl-Gly-Pro-Arg-4-nitroanilide (pH 7.2); 0.0082 s-1 for D-Ile-Pro-Arg-4-nitroanilide (pH 7.2); 0.0119 s-1 for Glu-Glu-Pro-Arg-4-nitroanilide (pH 7.2); 0.0129 s-1 for N-p-tosyl-Gly-Pro-Lys-4-nitroanilide (pH 7.2); 0.0132 s-1 for D-Ala-Pro-Arg-4-nitroanilide (pH 7.2)
Specific activity: 47 µmol/min/mg (purified enzyme)
Source tissue: amnion; chorion; produced by malignant and fetal cells
pH optimum: 7.2 (assay at)
Purification: to homogeneity
Application: medicine (enzyme has potential as a sensitive and early tumor marker)
Names used: cancer procoagulant; CP

Raasi, S.; Mielicki, W.P.; Gordon, S.G.; Korte, W. Properties of proteins in cancer procoagulant preparations that are detected by anti-tissue factor antibodies (2004), Arch. Biochem. Biophys., 428, 131-135.
Organisms: Homo sapiens
Natural substrates and products: factor X + H2O -> factor Xa (activation)
Metals and ions: Ca2+ (dependent on); Mg2+ (activates)
Inhibitors (-): E64; inhibition by specific anti-CP antibodies
Specific activity: three-stage chromatographic assay method
Source tissue: amniochorion
Subunits: peptide sequencing, isoelectric focusing, and peptide mapping
Purification: native enzyme from amniochorion membranes by ion exchange chromatographical steps
Names used: CP

Kazmierczak, M.; Lewandowski, K.; Wojtukiewicz, M.Z.; Turowiecka, Z.; Kolacz, E.; Lojko, A.; Skrzydlewska, E.; Zawilska, K.; Komarnicki, M. Cancer procoagulant in patients with adenocarcinomas (2005), Blood Coagul. Fibrinolysis, 16, 543-547.
Organisms: Homo sapiens
Protein: healthy persons and patients with adenocarcinomas
Natural substrates and products: factor X + H2O -> factor Xa (activation); the enzyme plays a role in pathogenesis of cancer-related thrombosis, the enzyme concentration in serum is positively correlated to fibrinogen concentration, but negatively correlated to free protein S plasma content, determination of prothrobotic parameters and correlation to enzyme activity, overview
Localisation: extracellular (in blood serum)
Source tissue: blood; gastrointestinal adenocarcinoma cell; the enzyme might be produced by malignant and foetal tissue; serum
Names used: CP

Kamocka, M.; Rozalski, M.; Krajewska, U.; Wierzbicki, R.; Mielicki, W.P. Effect of cancer procoagulant (CP) on the growth and adhesion of MCF-7 cells to vitronectin in vitro (2005), Cancer Lett., 222, 89-94.
Organisms: Homo sapiens
Natural substrates and products: factor X + H2O -> factor Xa (activation); the enzyme is able to stimulate blood platelet adhesion to fibrinogen and collagen, which can also play a role in metastatic spread of cancer as well as primary tumor growth
Substrates and products: the enzyme is a cysteine protease, the enzyme mediates growth and adhesion of MCF-7 cancer cells to vitronectin in vitro
Inhibitors (-): E64 (specific inhibition)
Source tissue: amniochorion; breast cancer cell; MCF-7 cell (breast cancer cell line)
pH optimum: 7.8 (assay at)
Temperature optimum: 37 °C (assay at)
Purification: native enzyme from amniochorion membranes and from MCF-7 cells by ion exchange chromatographical steps to homogeneity
Names used: CP

Jozwik, M.; Szajda, S.D.; Skrzydlewski, Z.; Jozwik, M.; Sulkowski, S. The activity of cancer procoagulant in cases of uterine leiomyomas (2005), Eur. J. Gynaecol. Oncol., 26, 407-410.
Organisms: Homo sapiens
Protein: healthy women and genital cancer patients
Natural substrates and products: factor X + H2O -> factor Xa (activation); the activity of cancer procoagulant in cases of uterine leiomyomas, overview
Substrates and products: Bz-Ile-Glu-Arg-4-nitroanilide + H2O -> Bz-Ile-Glu-Arg + 4-nitroaniline (chromogenic commercial substrate); factor X + H2O -> factor Xa (activation, commercial substrate)
Specific activity: tissue-specific enzyme activity, overview
Localisation: extracellular (in serum)
Source tissue: cervical carcinoma cell; endometrial carcinoma cell; tissue-specific enzyme activity, overview, the enzyme is a product of benign and malignant neoplastic cells; serum (enzyme derived from uterine leiomyomas cell); smooth muscle; uterine leiomyoma cell; uterus (smooth muscle)
Names used: CP

Kamocka, M.; Kaplinska, K.; Mielicki, W.P. Effect of immunisation with cancer procoagulant on the growth of Walker 256 carcinosarcoma cells in rats (2006), Clin. Exp. Med., 6, 119-123.
Organisms: Homo sapiens
Substrates and products: factor X + H2O -> factor Xa
Metals and ions: Mn2+ activates
Inhibitors (-): E-64
Source tissue: amniochorion
Purification: DE 52 cellulose chromatography
Application: medicine cancer proagulant plays an important role in tumour progression, so immunisation with cancer proagulant can reduce the risk of development of malignant disease

Szajda, S.D.; Jozwik, M.; Sulkowska, M.; Chabielska, E.; Sulkowski, S.; Jozwik, M. Analysis of the relationship between cancer procoagulant activity and PCNA and Ki-67 expression in cases of common and cellular uterine leiomyomas (2006), Eur. J. Gynaecol. Oncol., 27, 495-499.
Organisms: Homo sapiens
Natural substrates and products: factor X + H2O -> factor Xa
Activators (+): intratumor cancer proagulant activity is significantly related with proliferating cell nuclear antigen expression, but not with Ki-67 expression
Source tissue: leiomyoma cell; serum; uterus

Kamocka, M.; Pollard, M.; Suckow, M.; Mielicki, W.P.; Rosen, E.D. Rat prostate tumors express cancer procoagulant, an activator of coagulation factor X (2008), Comp. Med., 58, 282-286.
Organisms: Rattus norvegicus
Protein: Lobund-Wistar rat with transplanted PA-3 prostate tumors
Natural substrates and products: cancer procoagulant is a cysteine protease acting as an activator of coagulation factor X, the protein activates factor X in the absence of tissue factor and factor VII; rat and human cancer procoagulant activity bind similarly to antiCP antibodies
Substrates and products: Sar-Pro-Arg-p-nitroanilide + H2O -> Sar-Pro-Arg + p-nitroaniline
Inhibitors (-): antiCP polyclonal antibody; antiFVIIa polyclonal antibody
IC50: cancer procoagulant activity from 4 independent prostate tumors is assayed, inhibition of FX-activating activity of cancer procoagulant-containing extracts by use of a polyclonal antiFVIIa antibody, samples obtained from 1-step purification of crude extract are tested for the presence of tissue factor or FVIIa activity in inhibition assay using antirat factor VIIa polyclonal antibodies, 0% inhibition of cancer procoagulant sample 1, 0.4% inhibition of cancer procoagulant sample 2, 6.6% inhibition of cancer procoagulant sample 3, 4.9% inhibition of cancer procoagulant sample 4
Specific activity: enzyme has procoagulant activity; 0.059 µmol/min/mg (crude extract from independent PA3 tumor, activity of samples is determined by using a 3-stage chromogenic assay); 0.068 µmol/min/mg (crude extract from independent PA3 prostate tumor, activity of samples is determined by using a 3-stage chromogenic assay); 0.078 µmol/min/mg (crude extract from independent PA3 prostate tumor, activity of samples is determined by using a 3-stage chromogenic assay); 0.082 µmol/min/mg (crude extract from independent PA3 rat prostate tumor, activity of samples is determined by using a 3-stage chromogenic assay); 0.098 µmol/min/mg (crude extract from independent PA3 prostate tumor, activity of samples is determined by using a 3-stage chromogenic assay); 2.26 µmol/min/mg (extract from independent PA3 prostate tumor undergoes 1 round of purification on the anion exchanger, 33fold purification, activity of samples is determined by using a 3-stage chromogenic assay); 2.32 µmol/min/mg (extract from independent PA3 prostate tumor undergoes 1 round of purification on the anion exchanger, 30fold purification, activity of samples is determined by using a 3-stage chromogenic assay); 4.91 µmol/min/mg (extract from independent PA3 prostate tumor undergoes 1 round of purification on the anion exchanger, 50fold purification, activity of samples is determined by using a 3-stage chromogenic assay); 7.7 µmol/min/mg (extract from independent PA3 prostate tumor undergoes 1 round of purification on the anion exchanger, 133fold purification, activity of samples is determined by using a 3-stage chromogenic assay); 16.6 µmol/min/mg (extract from independent PA3 prostate tumor undergoes 1 round of purification on the anion exchanger, 202fold purification, activity of samples is determined by using a 3-stage chromogenic assay)
Source tissue: prostate gland cancer cell (prostate tumor)
pH optimum: 7.8 (assay at)
Purification: harvested PA3 tumors are extracted in 0.02 M Tris (pH 7.8), after centrifugation extracts are purified by ion-exchange chromatography, fractions containing CP activity are desalted and concentrated by ultrafiltration on YM10 membrane and redissolved in 2-3 ml of 0.02 M Tris
Names used: cancer procoagulant

Musallam, K.M.; Dahdaleh, F.S.; Shamseddine, A.I.; Taher, A.T. Incidence and prophylaxis of venous thromboembolic events in multiple myeloma patients receiving immunomodulatory therapy (2009), Thromb. Res., 123, 679-686.
Organisms: Homo sapiens
Natural substrates and products: high level of cancer procoagulant is a risk factor for multiple myeloma
Names used: cancer procoagulant

Kaplinska, K.; Rozalski, M.; Krajewska, U.; Mielicki, W.P. Cancer procoagulant (CP) analysis in human WM 115 malignant melanoma cells in vitro (2009), Thromb. Res., 124, 364-367.
Organisms: Homo sapiens
Substrates and products: factor X + H2O -> ?
Metals and ions: Cd2+ (1 mM: increase of activity by factor 1.7); Mn2+ (1 mM: increase of activity by factor 3.5)
Inhibitors (-): Cu2+ (1 mM: 46% decrease of activity (not statistically significant)); Hg2+ (0.1 mM: 85.5% decrease of activity)
Localisation: intracellular
Source tissue: WM-115 cell
Names used: cancer procoagulant

Kee, N.L.; Naude, R.J.; Blatch, G.L.; Frost, C.L. The effect of cancer procoagulant on expression of metastatic and angiogenic markers in breast cancer and embryonic stem cell lines (2012), Biol. Chem., 393, 113-121.
Organisms: Homo sapiens
Function: physiological function (cancer procoagulant increases the expression of L1 cell adhesion molecule (L1CAM) mRNA and VEGF in MCF-7 breast cancer cells and E14 mouse embryonic stem cells); physiological function (cancer procoagulant increases the steady-state mRNA level of angionin in MCF-7 breast cancer cells but decreases the expression of VEGF)
Names used: cancer procoagulant

Hoffman, E.A.; Gizelska, K.; Mirowski, M.; Mielicki, W. Arsenic trioxide downregulates cancer procoagulant activity in MCF-7 and WM-115 cell lines in vitro (2015), Contemp. Oncol. (Pozn.), 19, 108-112 .
Organisms: Homo sapiens
Natural substrates and products: inactive factor X + H2O -> active factor Xa + ? (activation of blood coagulation factor X)
Function: evolution (cancer procoagulant belongs to cysteine proteinase superfamily); physiological function (cancer procoagulant directly activates blood coagulation factor X in absence of activated factor VII. Cancer procoagulant is described in malignant and fetal, but not in normally differentiated tissues. Cancer procoagulant has proadhesive properties together with factor X-activating activity)
Expression: down-regulated (arsenic trioxide downregulates cancer procoagulant activity in MCF-7 and WM-115 cell lines in vitro and inhibits the proliferation of MCF-7 and WM-115 cells in vivo. all-trans Retinoic acid (ATRA) downregulates the expression of cancer procoagulant in breast cancer cells. Cancer procoagulant activity assay, overview)
Source tissue: MCF-7 cell (breast cancer cell line); WM-115 cell (malignant melanoma cell line)

Kee, N.L.; Krause, J.; Blatch, G.L.; Muramoto, K.; Sakka, K.; Sakka, M.; Naude, R.J.; Wagner, L.; Wolf, R.; Rahfeld, J.U.; Demuth, H.U.; Mielicki, W.P.; Frost, C.L. The proteolytic profile of human cancer procoagulant suggests that it promotes cancer metastasis at the level of activation rather than degradation (2015), Protein J., 34, 338-348 .
Organisms: Homo sapiens
Natural substrates and products: inactive factor X + H2O -> active factor Xa + ? (activation of blood coagulation factor X, degradation of factor X during 24 h)
Substrates and products: 7-methoxycoumarin-4-acetyl-GYPGQV + H2O -> 7-methoxycoumarin-4-acetate + GYPGQV; 7-methoxycoumarin-4-acetyl-IVGGQE + H2O -> 7-methoxycoumarin-4-acetate + IVGGQE; 7-methoxycoumarin-4-acetyl-SFLLRN + H2O -> 7-methoxycoumarin-4-acetate + SFLLRN; 7-methoxycoumarin-4-acetyl-VSQKSP + H2O -> 7-methoxycoumarin-4-acetate + VSQKSP; 7-methoxycoumarin-4-acetyl-VYQPQP + H2O -> 7-methoxycoumarin-4-acetate + VYQPQP; collagen type IV + H2O -> ?; Fibronectin + H2O -> ? (enzyme CP cleaves fibronectin between Ala and Val residues, in regions rich in Pro and Gln residues. The 45 and 60 kDa fragments have the same N-terminal sequence, generated by cleavage of the bond between Ala292 and Val293); inactive factor X + H2O -> active factor Xa + ? (activation of blood coagulation factor X (57.3 kDa), cleavage of factor X at the conventional activation site, i.e. between Arg52 and Ile53, in the heavy chain); Laminin + H2O -> ?; LPAPR-7-amido-4-methylcoumarin + H2O -> LPAPR + 7-amino-4-methylcoumarin; substrate specificity analysis, mass spectrometric detection of cleavage products. No activity with tert-benzyloxycarbonyl-QSPVR-7-amido-4-methylcoumarin and TLDPR-7-amido-4-methylcoumarin. Enzyme CP shows very little cysteine protease activity, it appears to exhibit mixed protease activity, but acts predominantly as a serine protease; PQVR-7-amido-4-methylcoumarin + H2O -> PQVR + 7-amino-4-methylcoumarin; QSPVR-7-amido-4-methylcoumarin + H2O -> QSPVR + 7-amino-4-methylcoumarin; QVR-7-amido-4-methylcoumarin + H2O -> QVR + 7-amino-4-methylcoumarin; tert-butoxycarbonyl-QVR-7-amido-4-methylcoumarin + H2O -> tert-butoxycarbonyl-QVR + 7-amino-4-methylcoumarin (best synthetic substrate)
Inhibitors (-): (NH4)2SO4 (76% inhibition at about 40 mM); benzamidine (strong inhibition); CaCl2 (91% inhibition at about 40 mM); EDTA (low inhibition); HgCl2 (complete inhibition at about 40 mM); MgCl2 (81% inhibition at about 40 mM); MgSO4 (68% inhibition at about 40 mM); no or poor inhibition by iodoacetamide and E-64; NaCl (12-21% inhibition, respectively); pepstatin A (low inhibition); Phenylmethylsulfonylfluoride (strong inhibition)
KM: 0.01182 mM for tert-benzyloxycarbonyl-QVR-7-amido-4-methylcoumarin (pH 7.4, 37°C); 0.2265 mM for PQVR-7-amido-4-methylcoumarin (pH 7.4, 37°C); 0.2675 mM for QVR-7-amido-4-methylcoumarin (pH 7.4, 37°C); 0.3463 mM for QSPVR-7-amido-4-methylcoumarin (pH 7.4, 37°C); 0.3933 mM for LPAPR-7-amido-4-methylcoumarin (pH 7.4, 37°C)
kcat: 0.989 s-1 for tert-benzyloxycarbonyl-QVR-7-amido-4-methylcoumarin (pH 7.4, 37°C); 1.147 s-1 for QVR-7-amido-4-methylcoumarin (pH 7.4, 37°C); 2.496 s-1 for QSPVR-7-amido-4-methylcoumarin (pH 7.4, 37°C); 3.942 s-1 for LPAPR-7-amido-4-methylcoumarin (pH 7.4, 37°C); 4.578 s-1 for PQVR-7-amido-4-methylcoumarin (pH 7.4, 37°C)
kcat/KM: 4.288 mM-1 s-1 for QVR-7-amido-4-methylcoumarin (pH 7.4, 37°C); 7.208 mM-1 s-1 for QSPVR-7-amido-4-methylcoumarin (pH 7.4, 37°C); 10.02 mM-1 s-1 for LPAPR-7-amido-4-methylcoumarin (pH 7.4, 37°C); 20.21 mM-1 s-1 for PQVR-7-amido-4-methylcoumarin (pH 7.4, 37°C); 83.67 mM-1 s-1 for tert-benzyloxycarbonyl-QVR-7-amido-4-methylcoumarin (pH 7.4, 37°C)
Function: physiological function (cancer procoagulant (CP) is a protease present in malignant tumours, but not normal tissue, is a known activator of coagulation factor X (FX). degradation of FX by CP occurs at a much slower rate than degradation by conventional activators. Cancer procoagulant has a function in cancer progression. The enzyme is not essential for either cancer-associated blood coagulation or the degradation of extracellular matrix proteins. The protease may be required for the proteolytic activation of membrane receptors)
Localisation: extracellular
Source tissue: tumor cell; placental membrane
pH optimum: 7.4 (assay at)
Temperature optimum: 37 °C (assay at)
Purification: native enzyme from human placental membranes

Krause, J.; Frost, C.L. In vitro screening of synthetic fluorogenic substrates for detection of cancer procoagulant activity (2018), Protein J., 37, 151-163 .
Organisms: Rattus norvegicus
Natural substrates and products: inactive factor X + H2O -> active factor Xa + ? (activation of blood coagulation factor X)
Substrates and products: AVSQSKP-7-amido-4-methylcoumarin + H2O -> AVSQSKP + 7-amino-4-methylcoumarin (low activity); AVYQPQP-7-amido-4-methylcoumarin + H2O -> AVYQPQP + 7-amino-4-methylcoumarin (low activity); GDR-7-amido-4-methylcoumarin + H2O -> GDR + 7-amino-4-methylcoumarin (low activity); in vitro screening of synthetic fluorogenic substrates for detection of cancer procoagulant activity, substrate design, synthesis, and evaluation, e.g. based on the RGD motif of fibronectin, overview. The most reliable assay for the quantification of cancer procoagulant activity is the three-stage chromogenic assay which utilises the ability of cancer procoagulant to activate factor X. In this assay, the activation of factor X leads to the formation of activated thrombin from prothrombin and the eventual hydrolyses of a thrombin chromogenic substrate which contains a p nitroaniline leaving group. No activity with tert-benzyloxycarbonyl-AVSQSKP-7-amido-4-methylcoumarin; PKSQSVA-7-amido-4-methylcoumarin + H2O -> PKSQSVA + 7-amino-4-methylcoumarin (low activity); PQPQYVA-7-amido-4-methylcoumarin + H2O -> PQPQYVA + 7-amino-4-methylcoumarin (low activity); PQVR-7-amido-4-methylcoumarin + H2O -> PQVR + 7-amino-4-methylcoumarin; RGD-7-amido-4-methylcoumarin + H2O -> RGD + 7-amino-4-methylcoumarin (low activity); tert-butoxycarbonyl-AVR-7-amido-4-methylcoumarin + H2O -> tert-butoxycarbonyl-AVR + 7-amino-4-methylcoumarin (high activity); tert-butoxycarbonyl-AVYQPQP-7-amido-4-methylcoumarin + H2O -> tert-butoxycarbonyl-AVYQPQP + 7-amino-4-methylcoumarin (high activity); tert-butoxycarbonyl-GDR-7-amido-4-methylcoumarin + H2O -> tert-butoxycarbonyl-GDR + 7-amino-4-methylcoumarin; tert-butoxycarbonyl-PKSQSVA-7-amido-4-methylcoumarin + H2O -> tert-butoxycarbonyl-PKSQSVA + 7-amino-4-methylcoumarin (low activity); tert-butoxycarbonyl-PQPQYVA-7-amido-4-methylcoumarin + H2O -> tert-butoxycarbonyl-PQPQYVA + 7-amino-4-methylcoumarin; tert-butoxycarbonyl-PQVR-7-amido-4-methylcoumarin + H2O -> tert-butoxycarbonyl-PQVR + 7-amino-4-methylcoumarin (best substrate, this substrate is also cleaved by collagenase); tert-butoxycarbonyl-QVR-7-amido-4-methylcoumarin + H2O -> tert-butoxycarbonyl-QVR + 7-amino-4-methylcoumarin (high activity); tert-butoxycarbonyl-RGD-7-amido-4-methylcoumarin + H2O -> tert-butoxycarbonyl-RGD + 7-amino-4-methylcoumarin
Metals and ions: Ca2+ (required for activity, activates)
KM: Michaelis-Menten kinetics, Km calculated using different plots, kinetic analysis, overview
Specific activity: 0.16 µmol/min/mg (substrate GDR-7-amido-4-methylcoumarin, pH and temperature not specified in the publication); 0.65 µmol/min/mg (substrate PQPQYVA-7-amido-4-methylcoumarin, pH and temperature not specified in the publication); 0.98 µmol/min/mg (substrate tert-benzyloxycarbonyl-PKSQSVA-7-amido-4-methylcoumarin, pH and temperature not specified in the publication); 1.47 µmol/min/mg (substrate PKSQSVA-7-amido-4-methylcoumarin, pH and temperature not specified in the publication); 1.63 µmol/min/mg (substrate tert-benzyloxycarbonyl-PQPQYVA-7-amido-4-methylcoumarin, pH and temperature not specified in the publication); 1.95 µmol/min/mg (substrate tert-benzyloxycarbonyl-RGD-7-amido-4-methylcoumarin, pH and temperature not specified in the publication); 2.93 µmol/min/mg (substrate AVSQSKP-7-amido-4-methylcoumarin, pH and temperature not specified in the publication); 3.09 µmol/min/mg (substrate PQVR-7-amido-4-methylcoumarin, pH and temperature not specified in the publication); 6.67 µmol/min/mg (substrate tert-benzyloxycarbonyl-GDR-7-amido-4-methylcoumarin, pH and temperature not specified in the publication); 9.44 µmol/min/mg (substrate AVYQPQP-7-amido-4-methylcoumarin, pH and temperature not specified in the publication); 17.58 µmol/min/mg (substrate RGD-7-amido-4-methylcoumarin, pH and temperature not specified in the publication); 66.91 µmol/min/mg (substrate tert-benzyloxycarbonyl-AVYQPQP-7-amido-4-methylcoumarin, pH and temperature not specified in the publication); 99.79 µmol/min/mg (substrate tert-benzyloxycarbonyl-QVR-7-amido-4-methylcoumarin, pH and temperature not specified in the publication); 163.28 µmol/min/mg (substrate tert-benzyloxycarbonyl-AVR-7-amido-4-methylcoumarin, pH and temperature not specified in the publication); 332.25 µmol/min/mg (substrate tert-benzyloxycarbonyl-PQVR-7-amido-4-methylcoumarin, pH and temperature not specified in the publication)
Function: physiological function (cancer procoagulant is a direct activator of coagulation factor X, itt is among one of the tumour cell products or activities which may promote fibrin formation and is suggested to be selectively associated with the malignant phenotype)
Subunits: x * 68000, SDS-PAGE
pH optimum: 7 (optimum pH 8.0 with substrate tert-benzyloxycarbonyl-QVR-7-amido-4-methylcoumarin); 8 (optimum pH 8.0 with substrate PQVR-7-amido-4-methylcoumarin)
Purification: native enzyme from human amnion-chorion membranes by two steps of anion exchange chromatography and lyophilisation